Curated chemical-gene interactions, Comparative Toxicogenomics Database
Organism: Rattus norvegicus

Effects on cell and tissue processes:
- the compound results in decreased cholesterol biosynthetic process, in Lens, Crystalline, Cells, Cultured (PMID 34890705)
- [the compound results in decreased cholesterol biosynthetic process] which results in decreased abundance of Cholesterol, in Lens, Crystalline, Cells, Cultured (PMID 34890705)
- the compound affects glutathione metabolic process, in Lens, Crystalline, Cells, Cultured (PMID 34890705)
- [the compound affects glutathione metabolic process] which results in decreased abundance of Glutathione, in Lens, Crystalline, Cells, Cultured (PMID 34890705)
- the compound affects maintenance of lens transparency, in Lens, Crystalline, Cells, Cultured (PMID 34890705)

Compound: luliconazole (MeSH C112528)
